Possible Homo sapiens genes, matched automatically to the figure's text: B2M, SRC, ZAP70, LCK, MYD88, TYK2, TRAF6, STAT3, REL, RHOA, SKI, MMP2, BAD, MTOR, IL1B

Caption: Summary of reverse MHC-I signaling pathways in various cell types. Summary of the main reverse MHC-I signaling pathways in immune (A–D) and non-immune cells (E–H). Question marks indicate steps in the pathway that are still unknown. Interactions represented by solid lines were confirmed to participate in reverse MHC-I signaling, while the interaction represented with a dashed line in (E) represents the authors’ speculation. The asterisk symbol (*) indicates the antigen binding site of MHC-I. In the case of Endothelial cells (F), reverse MHC-I signaling has been well studied and only a brief overview is presented here. A more detailed description can be found in a review by Valenzuela and Reed, 2011 ().
Paper: Reverse Signaling by MHC-I Molecules in Immune and Non-Immune Cell Types. Elke M. Muntjewerff, et al. Front Immunol. 2020;11:605958. PMC7770133, F2
Pathway figure: Summary of reverse MHC-I signaling pathways in various cell types
